A compound

## Properties
  Formula: C9H15NO3S
  Exact mass: 217.0773
  Mol weight: 217.29

## Classification
  Prodrugs [br08324.html]

This compound is Captopril.
KEGG compound C06867

## Comment
  Same as: D00251

## Cross-references
  CAS: 62571-86-2
  PubChem: 9084
  PDB-CCD: X8Z[PDBj]
